Local inhibition of miR‐24 in ECs would turn off apoptosis signalling pathway and improves reparative angiogenesis in post‐ischaemic conditions
MicroRNAs; easy and potent targets in optimizing therapeutic methods in reparative angiogenesis. Fatemeh Pourrajab, et al. J Cell Mol Med. 2015 Dec;19(12):2702-2714. PMC4687703, F2

The local inhibition of miR‐24 in ECs would turn off apoptosis signalling pathway and improves reparative angiogenesis in post‐ischaemic conditions. The mechanism used by miR‐24 to switch between angiogenesis and apoptosis in ECs. (A) The pro‐apoptotic and anti‐angiogenic effects of miR‐24 in ECs, are mediated by repressing downstream mediators: PAK4, GATA2, heme‐oxygenase‐1 (HMOX1), SIRT1. GATA2 induces the expression of SIRT1 and HMOX1. (B) A special miRNA can regulate the multiple genes and the major signalling pathway of a cell. The signal transduction factor RASA1; the chromatin remodelling factor H2AX and HIF‐1α pathway are the other major targets of miR‐24 in ECs.

Text mining of the figure suggests these Homo sapiens genes: SIRT1, NTN4, PAK4, ESM1, RASA1, FAS
